Curated chemical-gene interactions, Comparative Toxicogenomics Database
Organism: Lamellidens marginalis

Effects on cell and tissue processes:
- [Metals, Heavy results in increased transaminase activity] which results in increased chemical synthesis of the compound, in Muscles (PMID 28537033)
- [Water Pollutants, Chemical results in increased transaminase activity] which results in increased chemical synthesis of the compound, in Muscles (PMID 28537033)

Compound: Oxaloacetic Acid (MeSH D062907)
